One subsystem of iCstr1054FB23 (BioModels MODEL2304270001), a genome-scale metabolic model of Corynebacterium striatum: 2 reactions and 2 genes.

1. Glycerol 3 phosphate dehydrogenase  NAD, EC 1.1.1.8, 1.1.1.94
   Dihydroxyacetone phosphate + H+ + NADH ⇌ Glycerol 3-phosphate + NAD+  (default)
   Genes: I6I11_01985

2. Glycerophosphodiester phosphodiesterase (Glycerophosphoethanolamine), EC 3.1.4.2, 3.1.4.46
   Sn-Glycero-3-phosphoethanolamine + H2O → Ethanolamine + Glycerol 3-phosphate + H+  (default)
   Genes: I6I11_08225

Subsystem: Glycerophospholipid metabolism